Curated chemical-gene interactions, Comparative Toxicogenomics Database
Organism: organism not stated

Interactions in context:
- the compound binds to and results in increased activity of PPARG protein (PMID 17535976)

Compound: 1-(methylimino-N-oxy)-6-(2-morpholinoethoxy)-3-phenyl-1H-indene-2-carboxylic acid ethyl ester (MeSH C513115)
